# toxin FitB
KEGG ortholog K07062
Symbol: fitB
EC: 3.1.-.-

[Functional classification]
* KEGG Orthology (KO) > Brite Hierarchies > Protein families: signaling and cellular processes > Prokaryotic defense system
* Enzymes > 3. Hydrolases > 3.1  Acting on ester bonds > 3.1.-  Acting on ester bonds > 3.1.-.-
* Prokaryotic defense system > Toxin-antitoxin system (TA system) > Type II TA system > FitB-FitA

[Genes in model organisms]
* Synechocystis sp. PCC 6803: sll5094, sll7003

[Cross-references]
* COG: COG1487

[References]
* Hopper S et al. Isolation of Neisseria gonorrhoeae mutants that show enhanced trafficking across polarized T84 epithelial monolayers. Infect Immun 68:896-905 (2000) doi:10.1128/IAI.68.2.896-905.2000
